dTDP-alpha-D-glucose(2-) (Homo sapiens): relations recorded in HumanCyc
Pathway Commons derived these pairs by rule from the database's reactions. Any PMIDs belong to those reactions, and may not test the pair.

dTDP-alpha-D-glucose(2-) is used to produce dTDP-4-dehydro-6-deoxy-alpha-D-glucose(2-) [PMID 12477932].